Organism: Homo sapiens
Location: Mitochondrion inner membrane; Multi-pass membrane protein
General function: Involved in binding
Specific function: Mitochondrial iron transporter that mediates iron uptake. Probably required for heme synthesis of hemoproteins and Fe-S cluster assembly in non-erythroid cells. The iron delivered into the mitochondria, presumably as Fe(2+), is then probably delivered to ferrochelatase to catalyze Fe(2+) incorporation into protoprophyrin IX to make heme
Domains: Mito_carr (PF00153)

Associated metabolites
Heme; Fe2+

Gene Ontology
Component: cell part; membrane
Function: binding
Process: transport; transmembrane transport; establishment of localization

References
PMID 15489334, PMID 15164054, PMID 17974005, PMID 11297739

Protein: Mitoferrin-2 (gene SLC25A28, UniProt Q96A46, HMDBP08659, locus 10q24.2); also called MRS3/4, Mitochondrial RNA-splicing protein 3/4 homolog, Mitochondrial iron transporter 2, Solute carrier family 25 member 28, hMRS3/4